NRD complex (Nucleosome remodeling and deacetylation complex)
Homo sapiens, CORUM

Functions: nucleus; DNA topological change; regulation of DNA-templated transcription; protein deacetylation; chromosome organization; regulation of RNA biosynthetic process
Purification: anti bait coimmunoprecipitation
Reference: PMID 9804427

Subunits (7):
- CHD3 (chromodomain helicase DNA binding protein 3): Chromodomain-helicase-DNA-binding protein 3
- CHD4 (chromodomain helicase DNA binding protein 4): Chromodomain-helicase-DNA-binding protein 4
- HDAC1 (histone deacetylase 1): Histone deacetylase 1
- HDAC2 (histone deacetylase 2): Histone deacetylase 2
- KDM1A (lysine demethylase 1A): Lysine-specific histone demethylase 1A
- MTA1 (metastasis associated 1): Metastasis-associated protein MTA1
- RBBP4 (RB binding protein 4, chromatin remodeling factor): Histone-binding protein RBBP4
